Ifitm5 mouse PMID:33273604
Organism: Mus musculus
Type: Gene Ontology causal activity model
Gene products: Ifitm5

Activities:
1. activity of Ifitm5 [mutant phenotype: PMID 33273604]
   is causally upstream of or within bone mineralization [mutant phenotype: PMID 33273604]

2. activity of Ifitm5 [mutant phenotype: PMID 33273604]
   is causally upstream of or within response to rapamycin [mutant phenotype: PMID 33273604]

3. activity of Ifitm5 [mutant phenotype: PMID 33273604]
   is causally upstream of or within skeletal system development [mutant phenotype: PMID 33273604]

4. activity of Ifitm5 [mutant phenotype: PMID 33273604]
   is causally upstream of or within response to tacrolimus [mutant phenotype: PMID 33273604]